interleukin 18 (IL18)
Organism: Homo sapiens

Receptors in cell-cell communication lists:
1. IL18R 1/AP: listed by Kirouac 2010